Organism: Vibrio harveyi ATCC BAA-1116
Source: RegPrecise 3
Regulator type: Transcription factor
Regulation mode: repressor
Size: 7 genes in 2 operons
Method: comparative genomics reconstruction; positions are relative to the first gene's start codon

Regulated operons:
Operon trpE-trpD_a-trpD_b-trpC-trpB-trpA
  Site: TGCACTAGTTAACTAGTACA at -351 (score 6.6)
  trpE (VIBHAR_02758): Anthranilate synthase, aminase component (EC 4.1.3.27)
  trpD_a (VIBHAR_02759): Anthranilate synthase, amidotransferase component (EC 4.1.3.27)
  trpD_b (VIBHAR_02760): Anthranilate phosphoribosyltransferase (EC 2.4.2.18)
  trpC (VIBHAR_02761): Indole-3-glycerol phosphate synthase (EC 4.1.1.48) / Phosphoribosylanthranilate isomerase (EC 5.3.1.24)
  trpB (VIBHAR_02762): Tryptophan synthase beta chain (EC 4.2.1.20)
  trpA (VIBHAR_02763): Tryptophan synthase alpha chain (EC 4.2.1.20)
Operon COG0733
  Site: TGTACTAGTCAGCTAGTTCA at -41 (score 6)
  COG0733 (VIBHAR_03257): Predicted tryptophan transporter, SNF family

Regulon: TrpR regulon
Biological process: Tryptophan biosynthesis
Effector: Tryptophan
Regulator family: TrpR
Regulator locus tag: VIBHAR_00999
Regulog: TrpR - Vibrionales
